MNXR166564: reaction in the MetaNetX namespace

Reaction: PMF (MNXM01) [side 1] + Ag(+) (MNXM727888) [side 1] = PMF (MNXM01) [side 2] + Ag(+) (MNXM727888) [side 2]
Mass and charge balanced. Transport between compartments.
Compounds:
- PMF (MNXM01; mnx:PMF), H, charge 1, SMILES [H+]
- Ag(+) (MNXM727888; chebi:49468), Ag, charge 1, SMILES [Ag+]

The same reaction in each source database:
- Rhea 28859: Ag(+)(in) + H(+)(in) = Ag(+)(out) + H(+)(out)
